Organism: Dengue virus 1 Thailand/AHF 82-80/1980
Specific function: Plays a role in virus budding by binding to the cell membrane and gathering the viral RNA into a nucleocapsid that forms the core of a mature virus particle. During virus entry, may induce genome penetration into the host cytoplasm after hemifusion induced by the surface proteins. Can migrate to the cell nucleus where it modulates host functions. Overcomes the anti-viral effects of host EXOC1 by sequestering and degrading the latter through the proteasome degradation pathway.Inhibits RNA silencing by interfering with host Dicer.Prevents premature fusion activity of envelope proteins in trans-Golgi by binding to envelope protein E at pH6.0. After virion release in extracellular space, gets dissociated from E dimers.Acts as a chaperone for envelope protein E during intracellular virion assembly by masking and inactivating envelope protein E fusion peptide. prM is the only viral peptide matured by host furin in the trans-Golgi network probably to avoid catastrophic activation of the viral fusion activity in acidic Golgi compartment prior to virion release. prM-E cleavage is inefficient, and many virions are only partially matured. These uncleaved prM would play a role in immune evasion.May play a role in virus budding. Exerts cytotoxic effects by activating a mitochondrial apoptotic pathway through M ectodomain. May display a viroporin activity.Binds to host cell surface receptor and mediates fusion between viral and cellular membranes. Envelope protein is synthesized in the endoplasmic reticulum in the form of heterodimer with protein prM. They play a role in virion budding in the ER, and the newly formed immature particle is covered with 60 spikes composed of heterodimer between precursor prM and envelope protein E. The virion is transported to the Golgi apparatus where the low pH causes dissociation of PrM-E heterodimers and formation of E homodimers. prM-E cleavage is inefficient, and many virions are only partially matured. These uncleaved prM would play a role in immune evasion.Involved in immune evasion, pathogenesis and viral replication. Once cleaved off the polyprotein, is targeted to three destinations: the viral replication cycle, the plasma membrane and the extracellular compartment. Essential for viral replication. Required for formation of the replication complex and recruitment of other non-structural proteins to the ER-derived membrane structures. Excreted as a hexameric lipoparticle that plays a role against host immune response. Antagonizing the complement function. Binds to the host macrophages and dendritic cells. Inhibits signal transduction originating from Toll-like receptor 3 (TLR3).Disrupts the host endothelial glycocalyx layer of host pulmonary microvascular endothelial cells, inducing degradation of sialic acid and shedding of heparan sulfate proteoglycans. NS1 induces expression of sialidases, heparanase, and activates cathepsin L, which activates heparanase via enzymatic cleavage. These effects are probably linked to the endothelial hyperpermeability observed in severe dengue disease.
Domains: Flavi_capsid (PF01003), Flavi_glycop_C (PF02832), Flavi_glycoprot (PF00869), Flavi_M (PF01004), Flavi_propep (PF01570)

Gene Ontology:
Biological process: virion attachment to host cell; clathrin-dependent endocytosis of virus by host cell; fusion of virus membrane with host endosome membrane
Cellular component: viral nucleocapsid; integral to membrane; host cell perinuclear region of cytoplasm; virion membrane; host cell endoplasmic reticulum membrane; host cell nucleus; viral envelope; extracellular region
Molecular function: structural molecule activity; protein dimerization activity

References:
PMID 2738579

Protein: Genome polyprotein (UniProt P27912, HMDBP14426)